Organism: Thermus thermophilus (strain ATCC BAA-163 / DSM 7039 / HB27)

Sub-pathway: CTP from cytidine
Step 1 of 3: Uridine kinase, gene udk (TT_C0210), UniProt Q72L53, EC 2.7.1.48
  uridine + ATP = UMP + ADP + H(+) [RHEA:16825]
  cytidine + ATP = CMP + ADP + H(+) [RHEA:24674]
  Location: Cytoplasm
  Evidence for the pathway: by sequence model

Pathway: CTP biosynthesis via salvage pathway (pyrimidine metabolism) in Thermus thermophilus (strain ATCC BAA-163 / DSM 7039 / HB27).
